4 hydroxyphenylacetate catabolism in Escherichia coli O111:H- str. 11128
Subsystem of iECO111_1330, a genome-scale metabolic model of Escherichia coli O111:H- str. 11128. It holds 9 reactions and 8 genes.

reaction | equation | compartment | EC | gene rule | PMID
HPA3MO: 4 hydroxyphenylacetate 3 monooxygenase nadh | 4-Hydroxyphenylacetate + H+ + NADH + O2 → 3-4-Dihydroxyphenylacetate + H2O + NAD+ | cytosol | 1.14.14.9 | hpaC or hpaB | -
DHPDO: 3 4 dihydroxyphenylacetate 2 3 dioxygenase | 3-4-Dihydroxyphenylacetate + O2 → 2-Hydroxy-5-carboxymethylmuconate-Semialdehyde + H+ | cytosol | 1.13.11.15 | hpaD | -
CMCMSAD: 4 carboxy 2 hydroxymuconate 6 semialdehyde dehydrogenase | 2-Hydroxy-5-carboxymethylmuconate-Semialdehyde + H2O + NAD+ → 5-Carboxymethyl-2-hydroxymuconate + 2 H+ + NADH | cytosol | 1.1.1.312, 1.2.1.60 | hpaE | -
CMHMI: 5 carboxymethyl 2 hydroxymuconate delta isomerase | 5-Carboxymethyl-2-hydroxymuconate → 5-Carboxy-2-oxohept-3-enedioate | cytosol | 5.3.3.10 | hpaF | -
OPTCCL: 5 carboxy 2 oxohept 3 enedioate decarboxylation | 5-Carboxy-2-oxohept-3-enedioate + H+ → 2-Hydroxyhepta-2-4-dienedioate + CO2 | cytosol | - | hpcE | -
2HH24DDH: 2hh24dd hydratase | 2-Hydroxyhepta-2-4-dienedioate + H2O → 4-Hydroxy-2-ketopimelate | cytosol | - | hpaH | -
4H2KPILY: 4h2kpi Lyase | 4-Hydroxy-2-ketopimelate → Pyruvate + Succinic semialdehyde | cytosol | 4.1.2.52 | hpaI | -
4HOXPACMOF: 4 hydroxyphenylacetate 3 monooxygenase FADH2 | 4-Hydroxyphenylacetate + FADH2 + O2 → 3-4-Dihydroxyphenylacetate + FAD + H2O | cytosol | 1.14.14.9 | hpaB | -
FADRx_copy2: FAD reductase | FAD + H+ + NADH → FADH2 + NAD+ | cytosol | 1.5.1.37, 1.5.1.36, 1.5.1.45 | hpaC | -

Genes: hpcE, hpaC, hpaB, hpaE, hpaD, hpaF, hpaI, hpaH